3alpha,7alpha,12alpha,26-Tetrahydroxy-5beta-cholestane <=> 3alpha,7alpha,12alpha-Trihydroxy-5beta-cholestan-26-al
KEGG reaction R08759

[Equation]
3alpha,7alpha,12alpha,26-Tetrahydroxy-5beta-cholestane <=> 3alpha,7alpha,12alpha-Trihydroxy-5beta-cholestan-26-al

[Compounds]
  3alpha,7alpha,12alpha-Trihydroxy-5beta-cholestan-26-al (C01301, C27H46O4)
  3alpha,7alpha,12alpha,26-Tetrahydroxy-5beta-cholestane (C05446, C27H48O4)

[Substrate-product pairs]
  3alpha,7alpha,12alpha-Trihydroxy-5beta-cholestan-26-al / 3alpha,7alpha,12alpha,26-Tetrahydroxy-5beta-cholestane (RC00099)

[Pathways]
  Primary bile acid biosynthesis (map00120)
  Metabolic pathways (map01100)

[Modules]
  Bile acid biosynthesis, cholesterol => cholate/chenodeoxycholate (M00104)

[Enzymes]
  cholestanetriol 26-monooxygenase (EC 1.14.15.15)

[Orthologs]
  cholestanetriol 26-monooxygenase (CYP27A1, K00488): human CYP27A1

[Comment]
  sterol 27-hydroxylase
